EC 1.5.3.10: dimethylglycine oxidase

Class: Oxidoreductases (EC 1.-.-.-) > Acting on the CH-NH group of donors (EC 1.5.-.-) > With oxygen as acceptor (EC 1.5.3.-)
Reaction catalysed:
- N,N-dimethylglycine + (6S)-5,6,7,8-tetrahydrofolate + O2 = sarcosine + (6R)-5,10-methylene-5,6,7,8-tetrahydrofolate + H2O2
Rhea reactions: N,N-dimethylglycine + O2 + H2O = sarcosine + formaldehyde + H2O2 (RHEA:17077); N,N-dimethylglycine + (6S)-5,6,7,8-tetrahydrofolate + O2 = sarcosine + (6R)-5,10-methylene-5,6,7,8-tetrahydrofolate + H2O2 (RHEA:45756)
Comments:
- A flavoprotein (FAD).
- The enzyme, characterized from the bacterium Arthrobacter globiformis, contains two active sites connected by a large 'reaction chamber'.
- An imine intermediate is transferred between the sites, eliminating the production of toxic formaldehyde.
- In the absence of folate the enzyme does form formaldehyde.
- Does not oxidize sarcosine. cf. EC 1.5.8.4.
Cofactors recorded on its proteins: FAD (1)

Swiss-Prot proteins (1 in 1 organisms):
- Arthrobacter globiformis: dmg (Q9AGP8)
